One subsystem of Recon 2, a genome-scale metabolic model of Homo sapiens, version 2.04: 6 reactions and 11 genes.

reaction | equation | compartment | EC | gene rule | PMID
lysosomal acid phosphorylase (CoA) | H2O + CoA → phosphate + Dephospho-CoA | lysosome | 3.1.3.2 | (ACP2) or (ACP3) or (ACP6) or (ACP5) | 11923312, 11994049
phosphatase (pan4p) | H2O + Pantetheine 4'-phosphate → phosphate + pantetheine | cytosol | 3.1.3.- | - | 11923312
Hydrolase Class ( RXN R02973) | H2O + pantetheine → cysteaminium + (R)-Pantothenate | cytosol | 3.5.1.92 | (VNN1) and (VNN2) and (VNN3P) or (VNN1) and (VNN2) and (VNN3P) or (VNN1) and (VNN2) and (VNN3P) or (VNN1) and (VNN3P) and (VNN2) or (VNN2) and (VNN1) and (VNN3P) or (VNN1) and (VNN3P) and (VNN2) | 10567687, 11491533
ATP:pantothenate 4-phosphotransferase Pantothenate and CoA biosynthesis EC:2.7.1.33 | ATP + N-[(R)-pantothenoyl]-L-cysteinate ⇌ ADP + H+ + N-((R)-4-Phosphopantothenoyl)-L-cysteine | cytosol | 2.7.1.33 | PANK3 or PANK2 or PANK1 or PANK4 | 10625688, 13630913, 15105273, 15659606, 16040613
ATP:pantothenate 4-phosphotransferase Pantothenate and CoA biosynthesis EC:2.7.1.33 | ATP + N-[(R)-pantothenoyl]-L-cysteinate ⇌ H+ + ADP + N-((R)-4-Phosphopantothenoyl)-L-cysteine | mitochondrion | 2.7.1.33 | PANK3 or PANK2 or PANK1 or PANK4 | 10625688, 13630913, 15105273, 15659606, 16040613
Lysosomal Acid Phosphorylase (CoA) | H2O + CoA → phosphate + Dephospho-CoA | extracellular space | - | - | -

Genes: ACP2, ACP3, ACP6, ACP5, VNN1, VNN2, VNN3P, PANK3, PANK2, PANK1, PANK4

Subsystem: CoA catabolism